EN1 (engrailed homeobox 1)
Homo sapiens, CollecTRI2

Regulator class: DNA-binding transcription factor
Content: signed links from curated resources and from text mining of abstracts (ExTRI2); counts in brackets are statements of an increase or a decrease

Activated targets (23):
- FGF8 (fibroblast growth factor 8): ExTRI2, SIGNOR (2 up, 6 down); PMID 10026229, 9927596, 11103948
- HDAC8 (histone deacetylase 8): ExTRI2; PMID 29333926
- FOXP1 (forkhead box P1): ExTRI2 (2 up, 0 down); PMID 26542008, 26914477
- CELSR3 (cadherin EGF LAG seven-pass G-type receptor 3): ExTRI2; PMID 35678978
- ZIC3 (Zic family zinc finger 3): ExTRI2; PMID 29333926
- CCDC170 (coiled-coil domain containing 170): ExTRI2 (2 up, 0 down); PMID 38153509
- NDUFS3 (NADH:ubiquinone oxidoreductase core subunit S3): ExTRI2; PMID 21892157
- CCK (cholecystokinin): ExTRI2; PMID 28800615, 23863478
- TWIST2 (twist family bHLH transcription factor 2): ExTRI2 (2 up, 0 down); PMID 16730693
- ELF1 (E74 like ETS transcription factor 1): ExTRI2; PMID 9056772
- COLEC10 (collectin subfamily member 10): ExTRI2 (2 up, 0 down); PMID 38153509
- UTP11 (UTP11 small subunit processome component): ExTRI2; PMID 29333926
- NKX2-8 (NK2 homeobox 8): ExTRI2; PMID 34884468
- FOS (Fos proto-oncogene, AP-1 transcription factor subunit): ExTRI2 (2 up, 0 down); PMID 18784307, 24384227
- EOMES (eomesodermin): ExTRI2; PMID 38077070
- CEBPA (CCAAT enhancer binding protein alpha): ExTRI2; PMID 27148369
- FGF20 (fibroblast growth factor 20): ExTRI2; PMID 26049140
- DKK3 (dickkopf Wnt signaling pathway inhibitor 3): ExTRI2; PMID 26049140
- LMX1A (LIM homeobox transcription factor 1 alpha): ExTRI2; PMID 26049140
- UCP1 (uncoupling protein 1): ExTRI2; PMID 27148369
- PITX3 (paired like homeodomain 3): ExTRI2; PMID 26049140
- NDUFS1 (NADH:ubiquinone oxidoreductase core subunit S1): ExTRI2; PMID 21892157
- LEF1 (lymphoid enhancer binding factor 1): ExTRI2; PMID 26049140

Repressed targets (10):
- OTX2 (orthodenticle homeobox 2): ExTRI2 (0 up, 4 down); PMID 26879466, 26444681, 15105370
- WNT7A (Wnt family member 7A): ExTRI2, GEREDB (0 up, 6 down); PMID 12455631, 9199358, 9362463, 10837030, 15242796, 9778510, 9463360
- LMX1B (LIM homeobox transcription factor 1 beta): ExTRI2 (1 up, 3 down); PMID 26444681, 9463360, 9362463
- CTNNB1 (catenin beta 1): ExTRI2, GEREDB (0 up, 3 down); PMID 10769207, 16571670
- SQSTM1 (sequestosome 1): ExTRI2; PMID 37534581
- GLI3 (GLI family zinc finger 3): ExTRI2, NTNU Curated (0 up, 2 down); PMID 20042388
- SOX2 (SRY-box transcription factor 2): ExTRI2; PMID 22993445
- UTRN (utrophin): ExTRI2, HTRI, TRRUST, DoRothEA_A (0 up, 7 down); PMID 21672318, 21482524
- WNT1 (Wnt family member 1): ExTRI2; PMID 26879466
- E2F3 (E2F transcription factor 3): ExTRI2; PMID 22993445

Targets with no sign in the literature, given a positive sign by the database's default rules (10):
- COL22A1 (collagen type XXII alpha 1 chain): ExTRI2; PMID 36196630
- DST (dystonin): GEREDB; PMID 10504454
- GLI1 (GLI family zinc finger 1): ExTRI2; PMID 35163043
- S100B (S100 calcium binding protein B): ExTRI2; PMID 7482351
- SLC8A3 (solute carrier family 8 member A3): ExTRI2; PMID 32326436
- SNCA (synuclein alpha): ExTRI2; PMID 11312297
- TNFSF11 (TNF superfamily member 11): ExTRI2; PMID 16319118
- TTN (titin): GEREDB; PMID 10069333
- TULP3 (TUB like protein 3): ExTRI2; PMID 35163043
- TUT1 (terminal uridylyl transferase 1, U6 snRNA-specific): ExTRI2; PMID 34992653
